RHEA:11416: beta-glucogallin O-galloyltransferase

Enzyme classification: EC 2.3.1.90, beta-glucogallin O-galloyltransferase
Equation: 2 1-O-galloyl-beta-D-glucose = 1,6-bis-O-galloyl-beta-D-glucose + D-glucose
Left side:
- 2 x 1-O-galloyl-beta-D-glucose [1-O-galloyl-β-D-glucose]: CHEBI:15834; formula C13H16O10, charge 0; SMILES O=C(O[C@@H]1O[C@H](CO)[C@@H](O)[C@H](O)[C@H]1O)c1cc(O)c(O)c(O)c1
Right side:
- 1,6-bis-O-galloyl-beta-D-glucose [1,6-bis-O-galloyl-β-D-glucose]: CHEBI:15723; formula C20H20O14, charge 0; SMILES O=C(OC[C@H]1O[C@@H](OC(=O)c2cc(O)c(O)c(O)c2)[C@H](O)[C@@H](O)[C@@H]1O)c1cc(O)c(O)c(O)c1
- D-glucose [D-glucopyranose]: CHEBI:4167; formula C6H12O6, charge 0; SMILES OC[C@H]1OC(O)[C@H](O)[C@@H](O)[C@@H]1O
Reaction SMILES (left to right): O=C(O[C@@H]1O[C@H](CO)[C@@H](O)[C@H](O)[C@H]1O)C1=CC(O)=C(O)C(O)=C1.O=C(O[C@@H]1O[C@H](CO)[C@@H](O)[C@H](O)[C@H]1O)C1=CC(O)=C(O)C(O)=C1>>O=C(OC[C@H]1O[C@@H](OC(=O)C2=CC(O)=C(O)C(O)=C2)[C@H](O)[C@@H](O)[C@@H]1O)C1=CC(O)=C(O)C(O)=C1.OC[C@H]1OC(O)[C@H](O)[C@@H](O)[C@@H]1O
Status: approved, chemically balanced.
Gene Ontology function: GO:0047201 beta-glucogallin O-galloyltransferase activity
Cross-references: MetaCyc 2.3.1.90-RXN; KEGG R00049
Comment: Published in: Gross, G.G. Synthesis of mono-galloyl-beta-D-glucose di-galloyl-beta-D-glucose and trigalloyl-beta-D-glucose by beta-glucogallin-dependent galloyltransferases from oak leaves. Z. Natursforsch. C: Biosci. 38 (1983) 519–523.

Literature: PMID:24220744
